# LACS9, long chain acyl-CoA synthetase 9 (Arabidopsis thaliana)

Lipid-related gene in the LIPID MAPS Proteome Database (LMP010569). Gene ID 844094. UniProt Q9CAP8.

Synonyms: long chain acyl-CoA synthetase 9; T5M16.18; T5M16_18
Alternate names: long chain acyl-CoA synthetase 9
EC Number: 6.2.1.3
Summary: Encodes major plastidic long chain acyl-CoA synthetase with a slight substrate preference of oleic acid over any of the other fatty acids.
Catalytic Activity: ATP + a long-chain fatty acid + CoA = AMP + diphosphate + an acyl-CoA. {ECO:0000269 PubMed:12177484}.
Cofactor: Name=Mg(2+); Xref=ChEBI:CHEBI:18420; Evidence={ECO:0000250};
Disruption Phenotype: Reduced amount long-chain fatty acid (LCFA). {ECO:0000269 PubMed:12177483}.
Function: Activation of long-chain fatty acids for both synthesis of cellular lipids, and degradation via beta-oxidation. Preferentially uses palmitate, palmitoleate, oleate and linoleate. {ECO:0000269 PubMed:12177483}.
Pathway: Lipid metabolism; fatty acid metabolism.
Similarity: Belongs to the ATP-dependent AMP-binding enzyme family. {ECO:0000305}.
Subcellular Location: Plastid, chloroplast envelope {ECO:0000269 PubMed:12177483}.
Tissue Specificity: Highly expressed in developing seeds and young rosette leaves. {ECO:0000269 PubMed:12177483}.
KEGG pathways: Fatty acid biosynthesis; Fatty acid degradation; Peroxisome
GO function: ATP binding (IEA); long-chain fatty acid-CoA ligase activity (IDA)
GO process: fatty acid metabolic process (TAS); long-chain fatty acid metabolic process (IDA)
GO component: chloroplast (IDA); chloroplast envelope (IDA); membrane (IDA); plastid (IDA)
Domains: AMP-binding, conserved site; AMP-dependent synthetase/ligase